Fen1 (MGI:MGI:102779)
GO-CAM causal activity model. Organism: Mus musculus.

Annotated activities:
- Fen1 has DNA binding [PMID 12162748]
- Fen1 has exonuclease activity [PMID 12162748]
- Fen1 has flap endonuclease activity [PMID 12162748]
- Fen1 has magnesium ion binding [PMID 12162748]
- Fen1 has manganese ion binding [PMID 12162748]
- Fen1 acts causally upstream of or within DNA repair [PMID 12861020]
- Fen1 acts causally upstream of or within DNA replication [PMID 12861020]
Other statements:
- Fen1 (located in nucleus) [PMID 12162748]
- Fen1 (part of protein-containing complex) [PMID 25378300]